Hepatocyte growth factor receptor signaling
Pan troglodytes pathway, WikiPathways WP927
This pathway was inferred from Homo sapiens pathway WP313(r21339)] with a 86% conversion rate.
Classified as: scatter factor/hepatocyte growth factor signaling pathway; hepatocyte; Rho/Rac/Cdc42 mediated signaling pathway

Signaling pathway of the Hepatocyte Growth Factor Receptor (Homo sapiens) also know as C-Met. The C-Met activation results in the stimulation of a variety of intracellular signalling pathways, which regulate several processes such as: motility, migration, proliferation and invasion.

Converted to human by GenMAPP.org

Interactions (the order is not curated; it follows the arrows of the diagram):
1. HGF binds Met (PMID 22128289)
2. PTPN11 leads to HRAS
3. HRAS leads to RAF1
4. RAF1 leads to (MAP2K2, MAP2K1)
5. (MAP2K2, MAP2K1) leads to (MAPK1, MAPK3)
6. (MAPK1, MAPK3) leads to (JUN, FOS)
7. (MAPK1, MAPK3) leads to ELK1
8. (JUN, FOS) leads to Transcription of Cox2
9. Transcription of Cox2 leads to Anoikis
10. ELK1 leads to Trancription
11. Trancription leads to Changes in Cytoskeleton and Cell mobility
12. PTK2 leads to PIK3CA
13. PIK3CA leads to STAT3 (dashed line)
14. PIK3CA leads to AKT Pathway (inhibited by GAB1, PTEN)
15. STAT3 leads to Trancription
16. AKT Pathway leads to PAK1
17. PAK1 inhibits Anoikis
18. GAB1 leads to CRK
19. GAB1 leads to CRKL
20. CRK leads to MAP4K1
21. MAP4K1 leads to MAPK8
22. MAPK8 leads to Transcription
23. Transcription leads to Anoikis
24. CRKL leads to MAP4K1
25. CRKL leads to RAPGEF1
26. CRKL leads to DOCK1
27. RAPGEF1 leads to RAP1A
28. DOCK1 leads to RAC1 pathway
29. (RAP1B, RAP1A) leads to (MAPK1, MAPK3)
30. RAP1B leads to CDC42 pathway
31. RHO pathway leads to Changes in Cytoskeleton and Cell mobility

Also drawn, without a connecting line: SOS1; GRB2; PXN {P}; PTK2 {P}; PTK2B; SRC; RASA1 {P}

Genes and proteins (34): RAPGEF1, RAF1, RAP1B, SRC, PTK2, CRK, PTK2B, PXN, GAB1, PTEN, HGF, MAP2K2, RASA1, MAP4K1, MET, MAP2K1, ITGA1, ELK1, RAP1A, MAPK1, PAK1, MAPK8, PIK3CA, CRKL, STAT3, HRAS, SOS1, JUN, GRB2, ITGB1, DOCK1, PTPN11, MAPK3, FOS

Diagram labels: Extracellular; AP-1; Cytoplasm
Notes on components:
- SOS1: Son of sevenless homolog 1 (Drosophila) (predicted)
- DOCK1: Interim Symbol: Dock1 predicted and Name: dedicator of cyto-kinesis 1 (predicted)
References:
- Organ SL et al. (2011) An overview of the c-MET signaling pathway. Ther Adv Med Oncol. PMID 22128289